# T-box(Val) regulon

Organism: Bacillus cereus ATCC 14579
Source: RegPrecise 3
Regulator type: RNA regulatory element
Size: 1 genes in 1 operons
Method: comparative genomics reconstruction; positions are relative to the first gene's start codon

Regulated operons:
Operon valS
  Element: TATAAATGCCTTGAA... at -270 (score 135.5)
  valS (BC4465): Valyl-tRNA synthetase (EC 6.1.1.9)

Biological process: Amino acid metabolism
Effector: Val-tRNA
Regulator family: RF00230
Regulog: T-box(Val) - Bacillales
